Pathway figure: Regulatory role of the transforming growth factorB signaling pathway in the drug resistance of gastrointestinal cancers
Paper: Regulatory role of the transforming growth factor-β signaling pathway in the drug resistance of gastrointestinal cancers. Xiaoqun Lv, et al. World J Gastrointest Oncol. 2021 Nov 15;13(11):1648-1667. PMC8603464, F1
Possible Homo sapiens genes, matched automatically to the figure's text: MSC, SMAD7, SMAD2, SMAD3, SMAD4, CDH1, CD24, CDH2, CXCR4, ZEB1, SNAI2

Caption: Mechanisms of transforming growth factor-β signaling and involvement in gastrointestinal cancer chemoresistance. CAFs: Cancer-associated fibroblasts; CSCs: Cancer stem cells; EMT: Epithelial-mesenchymal transition; MSCs: Mesenchymal stem cells; TβRI: TGF-β Type 1 receptor; TβRII: TGF-β Type 2 receptor.
